Pathway figure: The physical maps of the plasmids (a) YIp5-ara, (b) pYX2422-TEF1araA/HXT7araA, and (c) pJFE318-GAL2
Paper: Improvement of L-Arabinose Fermentation by Modifying the Metabolic Pathway and Transport in Saccharomyces cerevisiae . Chengqiang Wang, et al. Biomed Res Int. 2013;2013:461204. PMC3806156, F1
